Regulated entity: SRCIN1
Type: protein
Organism: Homo sapiens
Identifier: Q9C0H9
Protein name: SRC kinase signaling inhibitor 1

Curated causal relations that act on it:
1. SRC (Proto-oncogene tyrosine-protein kinase Src) up-regulates the activity of SRCIN1 by phosphorylation.
  Evidence (PMID 8647432; Homo sapiens, HEK-293 cell): Phosphorylation of multiple tyrosine-containing motifs found on Sin correlated with c-Crk and cellular phosphoprotein binding to Sin as well as increased c-Src activity. These data suggest that (1) SH2 and SH3 ligand sites on Sin cooperatively activate the signaling potential of c-Src, (2) Sin acts as both an activator and a substrate for c-Src, and (3) phosphorylated Sin may serve as a signaling effector molecule for Src by binding to multiple cellular proteins.
2. ABL1 (Tyrosine-protein kinase ABL1) acts, with unknown effect, on SRCIN1 by phosphorylation at Tyr396 (LVKGEGLyADPYGLL), Tyr264 (IYRKEPLyAAFPGSH).
  Evidence (PMID 23383002; Homo sapiens, brain): Mapping of p140cap phosphorylation sites: the eplya and eglya motifs have a key role in tyrosine phosphorylation and csk binding, and are substrates of the abl kinase
  Evidence (PMID 23383002; Homo sapiens, brain): Furthermore, we identify abl as the major tyrosine kinase that can trigger p140cap phosphorylation on these sequences.